FBXO3: innate immunity interactions
Curated in InnateDB. Organism: Homo sapiens.

CUL1 physically associates with FBXO3 (physical association). anti tag coimmunoprecipitation, epithelial cell, embryonic kidney cell line, PMID 21145461